Visualization of the Specific Gene Locations Identified in the AA and BB Genomes
Allelic Expression Dynamics of Regulatory Factors During Embryogenic Callus Induction in ABB Banana (Musa spp. cv. Bengal, ABB Group). Xiaobing Zhao, et al. Plants (Basel). 2025 Mar;14(5). PMC11902074, F3

Visualization of the Specific Gene Locations Identified in the AA and BB Genomes. Specific genes within the AA and BB genomes were identified using BLASTn, and the positions of homologous genes flanking these specific genes in both genomes are displayed. This figure demonstrates the accuracy of specific gene identification and indicates that these specific genes arise due to insertion and deletion mutations. (a–d) Panels illustrate specific genes in the hormone signaling pathways, including Macma4_04_g11940 (MJ_GID2), Macma4_06_g14450 (MJ_ ARF), Macma4_07_g28170 (MJ_IAA) in the A genome compared to the B genome, Macma4_02_g00180 (MJ_CALM) in the MAPK signaling pathway, Macma4_08_g22960 (MJ_EIN3), and Macma4_04_g24700 (MJ_CISZOG) in the zeatin biosynthesis pathway (e), as well as the specific gene Mba10_g12780 (MJ_PYL) in the BB genome (f)

Candidate Homo sapiens genes, from OCR of the figure and alias matching: RMND5B, RMND5A, SFRP4, EIF4EBP1, CDKN2A
